Organism: Escherichia coli K-12
EC: 1.8.4.8
Copies in the complex: 2

Reactions catalysed
Phosphoadenosine phosphosulfate + reduced thioredoxin => Sulfite + 2 Hydrogen Ion + Adenosine 3',5'-diphosphate + 2 oxidized thioredoxin 
Phosphoadenosine phosphosulfate + reduced thioredoxin => Sulfite + oxidized thioredoxin  + Hydrogen Ion + Adenosine 3',5'-diphosphate

Function
Involved in phosphoadenylyl-sulfate reductase (thioredoxin) activity. Reduction of activated sulfate into sulfite.

Enzyme or complex:  3'-phospho-adenylylsulfate reductase (Phosphoadenosine phosphosulfate reductase, cysH, UniProt P17854)